Reaction catalysed:
- 2 mycothiol + NADP(+) = mycothione + NADPH + H(+)
- 2 mycothiol + NAD(+) = mycothione + NADH + H(+)
Rhea reactions: 2 mycothiol + NADP(+) = mycothione + NADPH + H(+) (RHEA:12685); 2 mycothiol + NAD(+) = mycothione + NADH + H(+) (RHEA:12689)
Cofactors recorded on its proteins: FAD (2)

Swiss-Prot proteins (2 in 2 organisms):
- Mycobacterium tuberculosis (strain ATCC 25618 / H37Rv): mtr (P9WHH3)
- Mycobacterium tuberculosis (strain CDC 1551 / Oshkosh): mtr (P9WHH2)

This is EC 1.8.1.15, mycothione reductase.
Other names: mycothiol-disulfide reductase
Class: Oxidoreductases (EC 1.-.-.-) > Acting on a sulfur group of donors (EC 1.8.-.-) > With NAD(+) or NADP(+) as acceptor (EC 1.8.1.-)
Comments:
- No activity with glutathione, trypanothione or coenzyme A as substrate.
